Lipopolysaccharide biosynthesis in Shewanella sp. (strain MR-4)

Class: Bacterial outer membrane biogenesis

Member: 2-dehydro-3-deoxyphosphooctonate aldolase, gene kdsA (Shewmr4_3163), UniProt Q0HFD4, EC 2.5.1.55
  D-arabinose 5-phosphate + phosphoenolpyruvate + H2O = 3-deoxy-alpha-D-manno-2-octulosonate-8-phosphate + phosphate [RHEA:14053]
  Location: Cytoplasm
  Evidence for the pathway: by sequence model
Member: 8-amino-3,8-dideoxy-manno-octulosonate cytidylyltransferase, gene kdsB (Shewmr4_1851), UniProt Q0HJ42, EC 2.7.7.90
  8-amino-3,8-dideoxy-alpha-D-manno-octulosonate + CTP = CMP-8-amino-3,8-dideoxy-alpha-D-manno-oct-2-ulosonate + diphosphate [RHEA:49284]
  Location: Cytoplasm
  Evidence for the pathway: by sequence model
